Causal activity model. Organism: Homo sapiens.

1. cysteine-type endopeptidase activity, enabled by CASP3 [PMID 18723680]
   input: XKR8 [GO_REF:0000024]
   part of: protein processing (part of execution phase of apoptosis) [GO_REF:0000024]
   directly positively regulates (+) step 2 (XKR8 phospholipid scramblase activity) [PMID 18723680]

2. phospholipid scramblase activity, enabled by XKR8 [PMID 34625749]
   3-sn-phosphatidyl-L-serine(1-) (located in cytoplasmic side of plasma membrane) => 3-sn-phosphatidyl-L-serine(1-) (located in external side of plasma membrane) [PMID 25231987]
   occurs in: plasma membrane [PMID 34625749]
   part of: phosphatidylserine exposure on apoptotic cell surface [PMID 34625749]

3. phosphatidylserine binding, enabled by TIMD4 [PMID 18082433]
   input: 3-sn-phosphatidyl-L-serine(1-) (located in external side of plasma membrane) [PMID 18082433]
   occurs in: plasma membrane (part of macrophage) [PMID 32640697]
   part of: apoptotic cell clearance [PMID 18082433]

Gene products: CASP3, TIMD4, XKR8

Model: XKR8 promotes phosphatidylserine exposure on apoptotic cell surface following activation by CASP3 (Human).